MNXR115719: arylesterase

Reaction: H(+) + acetate + a phenol = a phenyl acetate + H2O
Mass and charge balanced.
Compounds:
- H(+) (MNXM1; mnx:PROTON), H, charge 1, SMILES [H+]
- acetate (MNXM26; chebi:30089), C2H3O2, charge -1, SMILES CC(=O)[O-]
- a phenol (MNXM743990; metacycM:Phenols), C6HO*5, charge 0, SMILES [*]C1=C([*])C([*])=C(O)C([*])=C1[*]
- a phenyl acetate (MNXM737264; metacycM:Phenyl-Acetates), C8H3O2*5, charge 0, SMILES [*]C1=C([*])C([*])=C(OC(C)=O)C([*])=C1[*]
- H2O (WATER; mnx:WATER), H2O, charge 0, SMILES [H]O[H]
EC numbers: 3.1.1.2 (arylesterase)

The same reaction in each source database:
- MetaCyc ARYLESTERASE-RXN: a phenyl acetate + H2O => a phenol + acetate + H+
